Organism: Caenorhabditis elegans

Member: Lysophosphatidylinositol acyltransferase 10, gene bus-18, UniProt Q20800, EC 2.3.1.-
  a 2-acyl-sn-glycero-3-phospho-D-myo-inositol + an acyl-CoA => a 1,2-diacyl-sn-glycero-3-phospho-(1D-myo-inositol) + CoA [RHEA:35271] PMID:20668164
  a 2-acyl-sn-glycero-3-phospho-D-myo-inositol + octadecanoyl-CoA => 1-octadecanoyl-2-acyl-sn-glycero-3-phospho-1D-myo-inositol + CoA [RHEA:43964] PMID:20668164
  Location: Endoplasmic reticulum membrane; Multi-pass membrane protein
  Evidence for the pathway: experimental (PMID:20668164)

Pathway: phosphatidylinositol metabolism (phospholipid metabolism) in Caenorhabditis elegans.
